Folate Metabolism in Escherichia coli NA114
Subsystem of iECNA114_1301, a genome-scale metabolic model of Escherichia coli NA114. It holds 9 reactions and 10 genes.
The model file names no subsystems; reactions are grouped by the subsystem or pathway that their identifiers have in BiGG, VMH, KEGG or MetaCyc, so a group may be only a fragment of its pathway.

1. Glycolaldehyde dehydrogenase (GCALDD), EC 1.2.1.21
   Glycolaldehyde + H2O + Nicotinamide adenine dinucleotide => Glycolate + 2 H+ + Nicotinamide adenine dinucleotide - reduced  (cytosol)
   Genes: aldA [ECNA114_1556]

2. Aminomethyltransferase (FOMETRi), EC 2.1.2.10
   5-Formyltetrahydrofolate + H+ => H2O + 5,10-Methenyltetrahydrofolate  (cytosol)
   Genes: ECNA114_2954

3. Methenyltetrahydrofolate cyclohydrolase (MTHFC), EC 3.5.4.9, 1.5.1.15
   H2O + 5,10-Methenyltetrahydrofolate <=> 10-Formyltetrahydrofolate + H+  (cytosol)
   Genes: folD [ECNA114_1437]

4. Formyltetrahydrofolate deformylase (FTHFD), EC 3.5.1.10
   10-Formyltetrahydrofolate + H2O => Formate + H+ + 5,6,7,8-Tetrahydrofolate  (cytosol)
   Genes: purU [ECNA114_1402]

5. Formate-tetrahydrofolate ligase (FTHFLi), EC 6.3.4.3
   ATP + Formate + 5,6,7,8-Tetrahydrofolate => 10-Formyltetrahydrofolate + ADP + Phosphate  (cytosol)

6. Glycine Cleavage System (GLYCL), EC 1.4.4.2, 1.8.1.4, 2.1.2.10
   Glycine + Nicotinamide adenine dinucleotide + 5,6,7,8-Tetrahydrofolate => CO2 + 5,10-Methylenetetrahydrofolate + Nicotinamide adenine dinucleotide - reduced + Ammonium  (cytosol)
   Genes: gcvH [ECNA114_2946] and gcvP [ECNA114_2945] and ECNA114_2947 and lpdA [ECNA114_0108]

7. Methylenetetrahydrofolate dehydrogenase (NADP) (MTHFD), EC 1.5.1.5
   5,10-Methylenetetrahydrofolate + Nicotinamide adenine dinucleotide phosphate <=> 5,10-Methenyltetrahydrofolate + Nicotinamide adenine dinucleotide phosphate - reduced  (cytosol)
   Genes: folD [ECNA114_1437]

8. Tetrahydrofolate aminomethyltransferase (THFAT), EC 2.1.2.10
   H2O + 5,10-Methenyltetrahydrofolate => 5-Formyltetrahydrofolate + H+  (cytosol)
   Genes: glyA [ECNA114_2624]

9. 5,10-methylenetetrahydrofolate reductase (NADH) (MTHFR2), EC 1.5.1.20
   2 H+ + 5,10-Methylenetetrahydrofolate + Nicotinamide adenine dinucleotide - reduced => 5-Methyltetrahydrofolate + Nicotinamide adenine dinucleotide  (cytosol)
   Genes: metF [ECNA114_4082]